DNAI2 (Homo sapiens): relations recorded in Comparative Toxicogenomics Database
Gene-to-gene relations here were derived automatically, often by joining two papers through a shared chemical. They need not mean that one gene acts on the other.

DNAI2 is affected by Aflatoxin B2 alpha [PMID 30157460]; Arsenic [PMID 25304211]; CGP 52608 [PMID 28238834]; N(alpha)-methyl-L-tryptophan [PMID 31054353]; aflatoxin B1 [PMID 30157460]; benzo[a]pyrene [PMID 27901495, 30157460]; benzo[e]pyrene [PMID 30157460]; butanal [PMID 26079696]; copper(II) sulfate [PMID 19549813]; formaldehyde [PMID 23649840]; methapyrilene [PMID 30157460]; paracetamol [PMID 26690555, 33387578].
DNAI2 is in a complex with RORA.